MNXR101842: Beta-N-acetylhexosaminidase A, lysosomal

Reaction: N-acetyl-D-glucosamine + sulfate + Keratan sulfate I, degradation product 29 = Keratan sulfate I, degradation product 27 + 2 H2O
Not balanced or not checked.
Compounds:
- N-acetyl-D-glucosamine (MNXM1105935; chebi:506227), C8H15NO6, charge 0, SMILES CC(=O)N[C@H]1C(O)O[C@H](CO)[C@@H](O)[C@@H]1O
- sulfate (MNXM58; chebi:16189), O4S, charge -2, SMILES O=S(=O)([O-])[O-]
- Keratan sulfate I, degradation product 29 (MNXM8797; biggM:ksi_deg29)
- Keratan sulfate I, degradation product 27 (MNXM8796; biggM:ksi_deg27)
- H2O (WATER; mnx:WATER), H2O, charge 0, SMILES [H]O[H]

The same reaction in each source database:
- BiGG NACHEXA16ly (Beta-N-acetylhexosaminidase A, lysosomal): N-Acetyl-D-glucosamine + H+ + Keratan sulfate I, degradation product 29 + Sulfate = 2 H2O H2O + Keratan sulfate I, degradation product 27
